YdeF regulon
Bacillus subtilis subsp. subtilis str. 168, RegPrecise 3

Biological process: Metabolite transport
Regulator family: GntR/MocR
Regulator locus tag: BSU05180
Regulog: YdeF - Bacillales
Regulator type: Transcription factor
Size: 1 genes in 1 operons
Method: comparative genomics reconstruction; positions are relative to the first gene's start codon

Regulated operons:
Operon ydeG
  Site: ATATTGTTT-(3)-ATACAATTA at -110 (score 8.4)
  ydeG (BSU05190): putative permease, MFS family
